A drug

[Properties]
Type: Cellular therapy product

[Efficacy]
Hematologic disease treatment

[Diseases]
Sickle cell disease

[Targets]
CD34

[Pathways of the targets]
Cell adhesion molecule (CAM) interaction (hsa04514)
Hematopoietic cell lineage (hsa04640)

The drug described above: Lovotibeglogene autotemcel (USAN/INN)
KEGG drug D12765
Also called: Lyfgenia (TN)

[Classification]
Anatomical Therapeutic Chemical (ATC) classification > B BLOOD AND BLOOD FORMING ORGANS > B06 OTHER HEMATOLOGICAL AGENTS > B06A OTHER HEMATOLOGICAL AGENTS > B06AX Other hematological agents > B06AX06 Lovotibeglogene autotemcel
Target-based classification of drugs > Cell surface molecules and ligands > Other cell surface molecules > CD molecules > CD34
New drug approvals in the USA [br08319.html] > Cellular and gene therapy products
New drug approvals in the USA, Europe and Japan [br08328.html] > Approval dates by FDA, EMA and PMDA

[Comment]
Treatment of sickle cell disease
ATC code: B06AX06
Product: D12765<US>

[Cross-references]
PubChem: 497621178
